The paradoxical HH pathway
Reproducibility of academic preclinical translational research: lessons from the development of Hedgehog pathway inhibitors to treat cancer. Tom Curran. Open Biol. 2018 Aug;8(8):180098. PMC6119869, Figure 3

The paradoxical HH pathway. SHH, secreted by tumour-associated astrocytes, induces nestin expression in tumour cells lacking PTCH1, through a signalling mechanism that requires SMO. Nestin accumulates in tumour cells and binds to GLI3, thereby abrogating a negative feedback loop, leading to increased HH pathway activity. Both the induction of GLI1 expression in the absence of PTCH1 and SHH-induced nestin expression require the presence of cholesterol. Statins and vismodegib synergize in the inhibition of HH pathway activity.

Automatic matches of the figure's words to Homo sapiens gene names (unchecked): SHH, SUFU, GLI1
